alisol C 23-acetate
Homo sapiens, Comparative Toxicogenomics Database, MeSH C457234

Alisol C 23-acetate binds to protein:
- NR1H4 (PMID 35028165)

Effects on cell and tissue processes:
- alisol C 23-acetate inhibits the reaction [[Oleic Acid results in increased positive regulation of long-chain fatty acid import into cell] which results in increased abundance of Oleic Acid], in Hep G2 Cells (PMID 35028165)
